SynGO synapse annotation of Htr3a
Organism: Rattus norvegicus
Type: Gene Ontology causal activity model
Rationale: Immuno EM of 5-HT3A receptor 8/9/2017 Pim - Based on the known transmembrane topology of the protein, the "integral component of ... membrane" term was chosen. - literal: "A dendritic spine with a dense immunolabelling at the level of a synaptic differentiation illustrates the typical postsynaptic ultrastructural distribution of immunostaining within the pyramidal cell layer (CA1) of the hippocampus (E)". Experimental description: Animals Adult male Wistar rats, weighing 300±350 g, were maintained under controlled environmental conditions (21 +/- 1 °C, 60% relative humidity, 12-h light : 12-h dark cycle, food and water available ad libitum).

Annotated activities:
1. activity of Htr3a [electron microscopy, immunodetection assay: PMID 11876772]
   occurs in: postsynaptic membrane (part of glutamatergic synapse (part of hippocampal formation)) [PMID 11876772]

Gene products: Htr3a